One subsystem of Koduru2022 - Leuconostoc mesenteroides subsp. mesenteroides ATCC 8293 (BioModels MODEL2311240001), a genome-scale metabolic model of Leuconostoc mesenteroides subsp. mesenteroides ATCC 8293: 17 reactions and 16 genes.

1. serine-type D-Ala-D-Ala carboxypeptidase, EC 3.4.16.4
   H2O + GlcNAc-(1->4)-Mur2Ac(oyl-L-Ala-g-D-Glu-L-Lys-D-Ala-D-Ala) => D-Alanine + GlcNAc-(1->4)-Mur2Ac(oyl-L-Ala-g-D-Glu-L-Lys-D-Ala)  (cytoplasm)
   Genes: LEUM_RS01410 or LEUM_RS01710 or LEUM_RS09815

2. D-alanyl-D-alanine carboxypeptidase, EC 3.4.17.8
   H2O + UDP-N-acetylmuramoyl-L-alanyl-D-glutamyl-meso-2,6-diaminopimeloyl-D-alanyl-D-alanine <=> D-Alanine + UDP-N-acetylmuramoyl-L-alanyl-D-gamma-glutamyl-meso-2,6-diaminopimelate-D-alanine  (cytoplasm)
   Genes: LEUM_RS01710 or LEUM_RS09815

3. UDP-N-acetylglucosamine 1-carboxyvinyltransferase, EC 2.5.1.7
   Phosphoenolpyruvate + UDP-N-acetyl-D-glucosamine => Phosphate + UDP-N-acetyl-3-O-(1-carboxyvinyl)-D-glucosamine  (cytoplasm)
   Genes: LEUM_RS02190

4. D-alanine-D-alanine dipeptidase, EC 3.4.17.14
   D-Alanyl-D-alanine + H2O => 2 D-Alanine  (cytoplasm)
   Genes: LEUM_RS01710 or LEUM_RS09815

5. undecaprenol kinase, EC 2.7.1.66
   ATP + Undecaprenol => ADP + H+ + Undecaprenyl phosphate  (cytoplasm)
   Genes: LEUM_RS00630 or LEUM_RS03095

6. phospho-N-acetylmuramoyl-pentapeptide-transferase (gamma-glutamate), EC 2.7.8.13
   UDP-N-acetylmuramoyl-L-alanyl-gamma-D-glutamyl-L-lysyl-D-alanyl-D-alanine + Undecaprenyl phosphate => Undecaprenyl-diphospho-N-acetylmuramoyl-L-alanyl-gamma-D-glutamyl-L-lysyl-D-alanyl-D-alanine + Uridine monophosphate  (cytoplasm)
   Genes: mraY

7. undecaprenyldiphospho-muramoylpentapeptide beta-N-acetylglucosaminyltransferase, EC 2.4.1.227
   Undecaprenyl-diphospho-N-acetylmuramoyl-L-alanyl-gamma-D-glutamyl-L-lysyl-D-alanyl-D-alanine + UDP-N-acetyl-D-glucosamine => H+ + Undecaprenyl-diphospho-N-acetylmuramoyl-(N-acetylglucosamine)-L-alanyl-gamma-D-glutamyl-L-lysyl-D-alanyl-D-alanine + Uridine diphosphate  (cytoplasm)
   Genes: murG

8. [poly-N-acetyl-D-glucosaminyl-(1->4)-(N-acetyl-D-muramoylpentapeptide)]-diphosphoundecaprenol:[N-acetyl-D-glucosaminyl-(1->4)-N-acetyl-D-muramoylpentapeptide]-diphosphoundecaprenol polysaccharidetransferase, EC 2.4.1.129
   Undecaprenyl-diphospho-N-acetylmuramoyl-(N-acetylglucosamine)-L-alanyl-gamma-D-glutamyl-L-lysyl-D-alanyl-D-alanine => Undecaprenyl diphosphate + peptido1-LME  (cytoplasm)
   Genes: LEUM_RS05925 or LEUM_RS03180

9. decaprenyl-diphosphatase, EC 3.6.1.27
   H2O + Undecaprenyl diphosphate => H+ + Phosphate + Undecaprenyl phosphate  (cytoplasm)
   Genes: LEUM_RS00630

10. phospho-N-acetylmuramoyl-pentapeptide-transferase (meso-2,6-diaminopimelate), EC 2.7.8.13
   Undecaprenyl phosphate + UDP-N-acetylmuramoyl-L-alanyl-D-glutamyl-meso-2,6-diaminopimeloyl-D-alanyl-D-alanine => Undecaprenyl-diphospho-N-acetylmuramoyl-L-alanyl-D-glutamyl-meso-2,6-diaminopimeloyl-D-alanyl-D-alanine + Uridine monophosphate  (cytoplasm)
   Genes: mraY

11. UDP-N-acetylglucosamine-N-acetylmuramyl-(pentapeptide)pyrophosphoryl-undecaprenol N-acetylglucosamine transferase, EC 2.4.1.227
   UDP-N-acetyl-D-glucosamine + Undecaprenyl-diphospho-N-acetylmuramoyl-L-alanyl-D-glutamyl-meso-2,6-diaminopimeloyl-D-alanyl-D-alanine => H+ + Undecaprenyl-diphospho-N-acetylmuramoyl-(N-acetylglucosamine)-L-ala-D-glu-meso-2,6-diaminopimeloyl-D-ala-D-ala + Uridine diphosphate  (cytoplasm)
   Genes: murG

12. UDP-N-acetylmuramoyl-L-alanyl-D-glutamyl-L-lysyl-D-alanyl-D-alanine synthetase (alpha-glutamate), EC 6.3.2.10
   D-Alanyl-D-alanine + ATP + UDP-N-acetylmuramoyl-L-alanyl-D-gamma-glutamyl-meso-2,6-diaminopimelate => ADP + H+ + Phosphate + UDP-N-acetylmuramoyl-L-alanyl-D-glutamyl-meso-2,6-diaminopimeloyl-D-alanyl-D-alanine  (cytoplasm)
   Genes: LEUM_RS02205

13. UDP-N-acetylmuramoyl-L-alanyl-D-glutamate:L-lysine gamma-ligase (ADP-forming), EC 6.3.2.7
   ATP + L-Lysine + UDP-N-acetylmuramoyl-L-alanyl-D-glutamate => ADP + H+ + Phosphate + UDP-N-acetylmuramoyl-L-alanyl-gamma-D-glutamyl-L-lysine  (cytoplasm)
   Genes: murE

14. UDP-N-acetylmuramoyl-L-alanyl-D-glutamyl-L-lysine:alanyl-D-alanine ligase (ADP-forming), EC 6.3.2.10
   D-Alanyl-D-alanine + ATP + UDP-N-acetylmuramoyl-L-alanyl-gamma-D-glutamyl-L-lysine => ADP + H+ + Phosphate + UDP-N-acetylmuramoyl-L-alanyl-gamma-D-glutamyl-L-lysyl-D-alanyl-D-alanine  (cytoplasm)
   Genes: LEUM_RS02205

15. UDP-N-acetylglucosamine-N-acetylmuramyl-(pentapeptide)pyrophosphoryl-undecaprenol N-acetylglucosamine transferase, EC 2.4.1.227
   UDP-N-acetyl-D-glucosamine + Undecaprenyl-diphospho-N-acetylmuramoyl-L-alanyl-D-glutamyl-meso-2,6-diaminopimeloyl-D-alanyl-D-lactate => H+ + Undecaprenyl-diphospho-N-acetylmuramoyl-(N-acetylglucosamine)-L-alanyl-D-glutamyl-meso-2,6-diaminopimeloyl-D-alanyl-D-lactate + Uridine diphosphate  (cytoplasm)
   Genes: murG

16. peptidoglycan glycosyltransferase, EC 2.4.1.129
   Undecaprenyl-diphospho-N-acetylmuramoyl-(N-acetylglucosamine)-L-alanyl-D-glutamyl-meso-2,6-diaminopimeloyl-D-alanyl-D-lactate => peptidoglycan with D-lac as C-terminal residue to form pentadepsipeptide + Undecaprenyl diphosphate  (cytoplasm)
   Genes: (LEUM_RS03180 and LEUM_RS05925 and LEUM_RS07330) or (LEUM_RS03180 and LEUM_RS05925 and LEUM_RS01585)

17. GDP-mannose mannosyl hydrolase
   H2O + gdpman => Guanosine diphosphate + H+ + D-Mannose  (cytoplasm)
   Genes: LEUM_RS02760 or LEUM_RS02295

Genes: LEUM_RS05925, LEUM_RS03180, murG, LEUM_RS01410, LEUM_RS01710, LEUM_RS09815, LEUM_RS02190, mraY, LEUM_RS00630, LEUM_RS03095, LEUM_RS02205, murE, LEUM_RS07330, LEUM_RS01585, LEUM_RS02760, LEUM_RS02295

Subsystem: Peptidoglycan biosynthesis